4-((2'-O-acetylrhamnosyloxy)benzyl)isothiocyanate
Mus musculus, Comparative Toxicogenomics Database, MeSH C568824

Interactions in context:
- 4-((2'-O-acetylrhamnosyloxy)benzyl)isothiocyanate inhibits the reaction [Lipopolysaccharides results in increased expression of NOS2 mRNA] (PMID 21774591)
- 4-((2'-O-acetylrhamnosyloxy)benzyl)isothiocyanate inhibits the reaction [Lipopolysaccharides results in increased expression of NOS2 protein] (PMID 21774591)
- 4-((2'-O-acetylrhamnosyloxy)benzyl)isothiocyanate inhibits the reaction [Lipopolysaccharides results in increased expression of PTGS2 mRNA] (PMID 21774591)
- 4-((2'-O-acetylrhamnosyloxy)benzyl)isothiocyanate inhibits the reaction [Lipopolysaccharides results in increased expression of PTGS2 protein] (PMID 21774591)
